Organism: Stutzerimonas stutzeri (strain A1501) (Pseudomonas stutzeri)

Sub-pathway: (S)-dihydroorotate from bicarbonate
Step 2 of 3: Aspartate carbamoyltransferase catalytic subunit, gene pyrB (PST_3959), UniProt A4VRI1, EC 2.1.3.2
  carbamoyl phosphate + L-aspartate = N-carbamoyl-L-aspartate + phosphate + H(+) [RHEA:20013]
  Function: Catalyzes the condensation of carbamoyl phosphate and aspartate to form carbamoyl aspartate and inorganic phosphate, the committed step in the de novo pyrimidine nucleotide biosynthesis pathway.
  Evidence for the pathway: by sequence model
Step 3 of 3: Dihydroorotase, gene pyrC (PST_1201), UniProt A4VIU5, EC 3.5.2.3
  (S)-dihydroorotate + H2O = N-carbamoyl-L-aspartate + H(+) [RHEA:24296]
  Cofactors: Zn(2+)
  Evidence for the pathway: by sequence model

Sub-pathway: orotate from (S)-dihydroorotate (quinone route)
Step 1 of 1: Dihydroorotate dehydrogenase (quinone), gene pyrD (PST_2390), UniProt A4VM41, EC 1.3.5.2
  (S)-dihydroorotate + a quinone = orotate + a quinol [RHEA:30187]
  Cofactors: FMN
  Location: Cell membrane; Peripheral membrane protein
  Evidence for the pathway: by sequence model

Sub-pathway: UMP from orotate
Step 1 of 2: Orotate phosphoribosyltransferase, gene pyrE (PST_0466), UniProt A4VGS1, EC 2.4.2.10
  orotidine 5'-phosphate + diphosphate = orotate + 5-phospho-alpha-D-ribose 1-diphosphate [RHEA:10380]
  Cofactors: Mg(2+)
  Function: Catalyzes the transfer of a ribosyl phosphate group from 5-phosphoribose 1-diphosphate to orotate, leading to the formation of orotidine monophosphate (OMP).
  Evidence for the pathway: by sequence model

Pathway: UMP biosynthesis via de novo pathway (pyrimidine metabolism) in Stutzerimonas stutzeri (strain A1501) (Pseudomonas stutzeri).
